# Glyoxylate carboligase (gcl, b0507, UniProt P0AEP7); also called Tartronate-semialdehyde synthase

Organism: Escherichia coli K-12 MG1655
EC: 4.1.1.47
General function: Involved in tartronate-semialdehyde synthase activity
Specific function: Catalyzes the condensation of two molecules of glyoxylate to give 2-hydroxy-3-oxopropanoate (also termed tartronate semialdehyde)

## Pathways
glycolate and glyoxylate degradation (PW000827); glycolate and glyoxylate degradation II (PW002021); Glyoxylate and dicarboxylate metabolism (ec00630); Metabolic pathways (eco01100)

## Metabolites
Carbon dioxide; Glyoxylic acid; Hydrogen ion; Tartronate semialdehyde

## Gene Ontology
Function: binding; carbon-carbon lyase activity; carboxy-lyase activity; catalytic activity; cation binding; ion binding; lyase activity; magnesium ion binding; metal ion binding; tartronate-semialdehyde synthase activity; thiamin pyrophosphate binding; vitamin binding
Process: aldehyde catabolic process; cellular aldehyde metabolic process; cellular metabolic process; glyoxylate catabolic process; metabolic process

## References
PMID 9278503, PMID 8440684, PMID 16738553